Regulon: vapB15 regulon
Species: Mycobacterium tuberculosis H37Rv
Database: CoryneRegNet 7
Regulator gene: Rv2009, antitoxin VapB15

Activated targets (1):
Operon starting at Rv2009
  - vapC15 (Rv2010), ribonuclease VapC15: site GGAATCCGTTGCGCCTCG, experimental (Minch et al. 2015), PMID 25581030
